Candidate Homo sapiens genes, from OCR of the figure and alias matching: ACVRL1

Caption: The complete biosynthetic pathway of three major avenanthramides in oat.
Paper: The Biosynthetic Pathway of Major Avenanthramides in Oat. Zhiyong Li, et al. Metabolites. 2019 Aug;9(8):163. PMC6724135, Figure 5
Pathway figure: The complete biosynthetic pathway of three major avenanthramides in oat
